Molecular pathways involved in irreversible G1 arrest proceeding senescence
Senescence from G2 arrest, revisited. Véronique Gire, et al. Cell Cycle. 2015;14(3):297-304. PMC4353294, F1

Molecular pathways involved in irreversible G1 arrest proceeding senescence. Dysfunctional telomeres, hyperactive oncogenes and various genotoxic agents stimulate the ATM/ATR-mediated DNA damage response (DDR) pathway. The ATM/ATR kinases induce the early response by activating Chk1/2 checkpoint kinases that, in turn, by inhibiting Cdc25 phosphatases, prevent activation of cyclin E1-Cdk2, which is a key regulator of G1/S transition. ATM also phosphorylates the p53 tumor suppressor that, by inducing the Cdk inhibitor p21Waf1/Cip1 (p21), plays a central role in the G1 exit program (late response). In addition to cyclin E1-Cdk2 (cE1-K2) complexes, p21 also inhibits cyclin D1-Cdk4/6 (cD1-K4/6) complexes that phosphorylate and inactivate pRb family pocket proteins. In turn, active pRb inhibits the E2F1-dependent expression of genes controlling G1/S progression, thus irreversibly blocking the cell cycle entry. Senescence is also associated with p16Ink4A (p16) upregulation, but the pathways leading to its induction are not entirely elucidated. This Cdk inhibitor specifically targets Cdk4/6 and prevents their association with D-type cyclins. While p16 does not intervene in G1 arrest (p16 is upregulated after induction of p21 and G1 arrest), it plays a key role in senescence maintenance.

Text mining of the figure suggests these Homo sapiens genes: ATR, ATM, E2F1, ING1
